Organism: Homo sapiens

Regulation collected from pathway and interaction resources:
1. E2F4 (Transcription factor E2F4) regulates transcription of [this gene product] [HTRIdb; PMID 17531812]
2. STAT6 (Signal transducer and activator of transcription 6) regulates transcription of [this gene product] [PAZAR; PMID 21828071]
3. Binding partners, no direction known: ATXN1 [HPRD, SPIKE; PMID 16713569, 17145710]

Intercellular roles and location: cell surface, intracellular, plasma membrane transmembrane, transmembrane

Target: KIAA1549L
Identifier: Q6ZVL6
Protein name: UPF0606 protein KIAA1549L